Equation: a 1,2-diacyl-sn-glycero-3-phospho-(1D-myo-inositol-5-phosphate) + ATP = a 1,2-diacyl-sn-glycero-3-phospho-(1D-myo-inositol-4,5-bisphosphate) + ADP + H(+)
Left side:
- a 1,2-diacyl-sn-glycero-3-phospho-(1D-myo-inositol-5-phosphate) [1-phosphatidyl-1D-myo-inositol 5-phosphate(3−)]: CHEBI:57795; formula C11H15O16P2R2, charge -3; SMILES *C(=O)OC[C@H](COP(=O)([O-])O[C@H]1[C@H](O)[C@@H](OP(=O)([O-])[O-])[C@H](O)[C@@H](O)[C@H]1O)OC(*)=O
- ATP [ATP(4−)]: CHEBI:30616; formula C10H12N5O13P3, charge -4; SMILES Nc1ncnc2c1ncn2[C@@H]1O[C@H](COP(=O)([O-])OP(=O)([O-])OP(=O)([O-])[O-])[C@@H](O)[C@H]1O
Right side:
- a 1,2-diacyl-sn-glycero-3-phospho-(1D-myo-inositol-4,5-bisphosphate) [1-phosphatidyl-1D-myo-inositol 4,5-bisphosphate(5−)]: CHEBI:58456; formula C11H14O19P3R2, charge -5; SMILES *C(=O)OC[C@H](COP(=O)([O-])O[C@@H]1[C@H](O)[C@H](O)[C@@H](OP(=O)([O-])[O-])[C@H](OP(=O)([O-])[O-])[C@H]1O)OC(*)=O
- ADP [ADP(3−)]: CHEBI:456216; formula C10H12N5O10P2, charge -3; SMILES Nc1ncnc2c1ncn2[C@@H]1O[C@H](COP(=O)([O-])OP(=O)([O-])[O-])[C@@H](O)[C@H]1O
- H(+) [hydron]: CHEBI:15378; formula H, charge 1; SMILES [H+]
Reaction SMILES (left to right): *C(=O)OC[C@]([H])(COP(=O)([O-])O[C@H]1[C@H](O)[C@@H](OP(=O)([O-])[O-])[C@H](O)[C@@H](O)[C@H]1O)OC(*)=O.NC1=NC=NC2=C1N=CN2[C@@H]1O[C@H](COP(=O)([O-])OP(=O)([O-])OP(=O)([O-])[O-])[C@@H](O)[C@H]1O>>*C(=O)OC[C@]([H])(COP(=O)([O-])O[C@@H]1[C@H](O)[C@H](O)[C@@H](OP(=O)([O-])[O-])[C@H](OP(=O)([O-])[O-])[C@H]1O)OC(*)=O.NC1=NC=NC2=C1N=CN2[C@@H]1O[C@H](COP(=O)([O-])OP(=O)([O-])[O-])[C@@H](O)[C@H]1O.[H+]
Status: approved, chemically balanced.
General form of 1 reaction(s):
- 1,2-dihexadecanoyl-sn-glycero-3-phospho-(1D-myo-inositol-5-phosphate) + ATP = 1,2-dihexadecanoyl-sn-glycero-3-phospho-(1D-myo-inositol-4,5-bisphosphate) + ADP + H(+) (RHEA:55992)

Enzymes curated in Swiss-Prot (16 proteins, 10 organisms):
- Homo sapiens (Human): PIP4K2A (P48426; physiological direction left-to-right; experimental; PMID:9367159); PIP4K2B (P78356; physiological direction left-to-right; curator inference; PMID:26774281); PIP4K2C (Q8TBX8; physiological direction left-to-right; curator inference; PMID:26774281)
- Rattus norvegicus (Rat): Pip4k2c (O88370; physiological direction left-to-right; experimental; PMID:9685379); Pip4k2b (O88377; physiological direction left-to-right; experimental; PMID:9685379); Pip4k2a (Q9R0I8; physiological direction left-to-right; experimental; PMID:20204506)
- Bos taurus (Bovine): PIP4K2C (Q0P5F7; physiological direction left-to-right; by similarity)
- Danio rerio (Zebrafish) (Brachydanio rerio): pip4k2c (Q6IQE1; physiological direction left-to-right; by similarity)
- Gallus gallus (Chicken): PIP4K2A (Q5F356; physiological direction left-to-right; by similarity)
- Mus musculus (Mouse): Pip4k2a (O70172; physiological direction left-to-right; by similarity); Pip4k2b (Q80XI4; physiological direction left-to-right; by similarity); Pip4k2c (Q91XU3; physiological direction left-to-right; by similarity)
- Pongo abelii (Sumatran orangutan) (Pongo pygmaeus abelii): PIP4K2C (Q5R488; physiological direction left-to-right; by similarity)
- Sus scrofa (Pig): PIP4K2A (O13010; physiological direction left-to-right; by similarity)
- Xenopus laevis (African clawed frog): pip4k2c (Q5PQ01; physiological direction left-to-right; by similarity)
- Xenopus tropicalis (Western clawed frog) (Silurana tropicalis): pip4k2c (Q6GL14; physiological direction left-to-right; by similarity)

Literature: PMID:9367159

Enzyme classification: EC 2.7.1.149, 1-phosphatidylinositol-5-phosphate 4-kinase
Gene Ontology function: GO:0016309 1-phosphatidylinositol-5-phosphate 4-kinase activity
Cross-references: Reactome R-HSA-1675776.5; MetaCyc 2.7.1.149-RXN; Reactome R-HSA-6811522.3; KEGG R05803
Rhea entry RHEA:12280.
